Receptor: Itgax
Organism: Mus musculus
Protein name: Integrin alpha-X

Ligands in cell-cell communication lists:
C3 (Complement C3): listed by Cain 2020, ConnectomeDB2025, Ding 2016, LIANA mouse consensus, NicheNet v1, OmniPath ligrecextra; inferred from the human pair; stimulation; PMID 4062888, 7512600, 12554829, 7679388, 16857732
Fga (Fibrinogen alpha chain): listed by Cain 2020, LIANA mouse consensus, NicheNet v1, OmniPath ligrecextra; stimulation; PMID 4062888, 11588042, 7679388
Icam1 (Intercellular adhesion molecule 1): listed by Cain 2020, ConnectomeDB2025, NicheNet v1, OmniPath ligrecextra; inferred from the human pair; stimulation; PMID 16252253, 4062888, 7679388
Fcer2a: listed by ConnectomeDB2025; inferred from the human pair; PMID 7621072
Icam4 (Intercellular adhesion molecule 4): listed by ConnectomeDB2025; inferred from the human pair; PMID 16985175
Itgb1 (Integrin beta-1): listed by NicheNet v1; predicted
Itgb2 (Integrin beta-2): listed by NicheNet v1; predicted
Jam3 (Junctional adhesion molecule C): listed by NicheNet v1; predicted
Thy1 (Thy-1 membrane glycoprotein): listed by ConnectomeDB2025; inferred from the human pair; PMID 15850796
Tnc (Tenascin): listed by NicheNet v1; predicted